Phenol
Mus musculus, Comparative Toxicogenomics Database, MeSH D019800

Phenol results in decreased expression of mRNA:
- Mir1247, Mir129-1, Mir129-2, Mir134, Mir135b, Mir145a, Mir16-2, Mir1839, Mir1843a, Mir193b, Mir196a-1, Mir200b, Mir212, Mir2137, Mir224, Mir29c, Mir302c, Mir3061, Mir3063, Mir3082, Mir3091, Mir3102, Mir34b, Mir467c, Mir539, Mir542, Mir6944, Mir700, Mir96 (PMID 32105654)
- Il6, Tnf (PMID 12819374)

Phenol results in increased expression of mRNA:
- Mir126a, Mir150, Mir1912, Mir1933, Mir204, Mir214, Mir215, Mir378c, Mir380, Mir383, Mir384, Mir410, Mir466o, Mir470, Mir488, Mir491, Mir5114, Mir543, Mir6905, Mir6948, Mir6979, Mir701, Mir7081, Mir7236, Mir743b, Mir7647, MIR7A-2, Mir877, Mir878, Mir880 (PMID 32105654)

Phenol results in increased secretion of protein:
- Il1b (PMID 17922553)

Phenol results in increased expression of protein:
- Trp53 (PMID 9667752)

Interactions in context:
- CYP2E1 protein results in increased metabolism of Phenol (PMID 11701230)
- CYP2F2 protein results in increased metabolism of Phenol (PMID 11701230)
- Glutathione deficiency promotes the reaction [Phenol results in increased secretion of IL1B protein] (PMID 17922553)
